7-(3-(cyclohexylmethyl)ureido)-3-(1-methyl-1H-pyrrolo(2,3-b)pyridin-3-yl)quinoxalin-2(1H)-one
Homo sapiens, Comparative Toxicogenomics Database, MeSH C518849

Interactions in context:
- 7-(3-(cyclohexylmethyl)ureido)-3-(1-methyl-1H-pyrrolo(2,3-b)pyridin-3-yl)quinoxalin-2(1H)-one metabolite inhibits the reaction [PDGFB protein results in increased activity of PDGFRB protein] (PMID 17268099)
